L-proline biosynthesis in Polaromonas naphthalenivorans (strain CJ2)

Class: Amino-acid biosynthesis

Sub-pathway: L-glutamate 5-semialdehyde from L-glutamate
Step 1 of 2: Glutamate 5-kinase, gene proB (Pnap_0748), UniProt A1VK89, EC 2.7.2.11
  L-glutamate + ATP = L-glutamyl 5-phosphate + ADP [RHEA:14877]
  Location: Cytoplasm
  Evidence for the pathway: by sequence model
Step 2 of 2: Gamma-glutamyl phosphate reductase, gene proA (Pnap_3751), UniProt A1VTR9, EC 1.2.1.41
  L-glutamate 5-semialdehyde + phosphate + NADP(+) = L-glutamyl 5-phosphate + NADPH + H(+) [RHEA:19541]
  Location: Cytoplasm
  Evidence for the pathway: by sequence model
